A biosynthetic gene cluster
Organism: Streptomyces sp. M56 (NCBI taxon 1495638)
Biosynthetic class: PKS
Locus: CP025018.1, positions 2046004-2109226
Annotation: completeness unknown, quality questionable.

Genes, in cluster order
- fpg2 (CFP59_01540, AUA09450.1; 288 aa, - strand): putative formamidopyrimidine-DNA glycosylase-like protein
- CFP59_01541 (AUA09451.1; 444 aa, + strand): Catalase
- ccr_1 (CFP59_01542, AUA09452.1; 446 aa, - strand): Crotonyl-CoA reductase. predicted role: biosynthetic, additional; domain order PKS_ER; EC 1.3.1.86
- CFP59_01543 (AUA09453.1; 474 aa, - strand): NDP-hexose 2,3-dehydratase
- gpr_6 (CFP59_01544, AUA09454.1; 328 aa, - strand): L-glyceraldehyde 3-phosphate reductase. predicted role: biosynthetic, additional; EC 1.1.1.-
- tal_1 (CFP59_01545, AUA09455.1; 321 aa, - strand): dTDP-6-deoxy-L-talose 4-dehydrogenase (NAD(P)(+)). predicted role: biosynthetic, additional; domains RmlD_sub_bind; EC 1.1.1.344
- liaR_3 (CFP59_01546, AUA09456.1; 243 aa, - strand): Transcriptional regulatory protein LiaR. predicted role: regulatory
- liaS_1 (CFP59_01547, AUA09457.1; 420 aa, - strand): Sensor histidine kinase LiaS. predicted role: regulatory; EC 2.7.13.3
- yhhJ (CFP59_01548, AUA09458.1; 245 aa, - strand): Inner membrane transport permease YhhJ. predicted role: transport
- drrA_5 (CFP59_01549, AUA09459.1; 304 aa, - strand): Daunorubicin/doxorubicin resistance ATP-binding protein DrrA. predicted role: transport; EC 3.6.3.-
- novW (CFP59_01550, AUA09460.1; 198 aa, - strand): dTDP-4-dehydrorhamnose 3-epimerase. predicted role: biosynthetic, additional; domains dTDP_sugar_isom; EC 5.1.3.-
- eryCIII (CFP59_01551, AUA09461.1; 417 aa, - strand): Desosaminyl transferase EryCIII precursor. predicted role: biosynthetic, additional; domains MGT; EC 2.4.1.278
- lgrE_2 (CFP59_01552, AUA09462.1; 261 aa, - strand): Linear gramicidin dehydrogenase LgrE. predicted role: biosynthetic, additional; domain order Thioesterase; EC 1.1.-.-
- CFP59_01553 (AUA09463.1; 2083 aa, - strand): Phenolphthiocerol synthesis polyketide synthase type I Pks15/1. predicted role: biosynthetic; domain order PKS_Docking_Nterm - PKS_KS(Modular-KS) - PKS_AT - PKS_DH - PKS_KR - PKS_PP - Thioesterase; EC 2.3.1.41
- eryA_20 (CFP59_01554, AUA09464.1; 3396 aa, - strand): Erythronolide synthase, modules 3 and 4. predicted role: biosynthetic; domain order PKS_KS(Modular-KS) - PKS_AT - PKS_KR - PKS_PP - PKS_KS(Modular-KS) - PKS_AT - PKS_DH - PKS_KR - PKS_PP - PKS_Docking_Cterm; EC 2.3.1.94
- eryA_21 (CFP59_01555, AUA09465.1; 1649 aa, - strand): Erythronolide synthase, modules 5 and 6. predicted role: biosynthetic; domain order PKS_Docking_Nterm - PKS_KS(Modular-KS) - PKS_AT - PKS_KR - PKS_PP - PKS_Docking_Cterm; EC 2.3.1.94
- eryA_22 (CFP59_01556, AUA09466.1; 1678 aa, - strand): Erythronolide synthase, modules 1 and 2. predicted role: biosynthetic; domain order PKS_Docking_Nterm - PKS_KS(Modular-KS) - PKS_AT - PKS_KR - PKS_PP; EC 2.3.1.94
- eryA_23 (CFP59_01557, AUA09467.1; 4451 aa, - strand): Erythronolide synthase, modules 1 and 2. predicted role: biosynthetic; domain order PKS_KS(Hybrid-KS) - PKS_AT - PKS_PP - PKS_KS(Modular-KS) - PKS_AT - PKS_DH - PKS_KR - ACP - PKS_KS(Modular-KS) - PKS_AT - PKS_KR - ACP - PKS_Docking_Cterm; EC 2.3.1.94
- strE_1 (CFP59_01558, AUA09468.1; 324 aa, - strand): dTDP-glucose 4,6-dehydratase. predicted role: biosynthetic, additional; domain order NAD_binding_4; EC 4.2.1.46
- rmlA2 (CFP59_01559, AUA09469.1; 290 aa, - strand): Glucose-1-phosphate thymidylyltransferase 2. predicted role: biosynthetic, additional; domains NTP_transf_3; EC 2.7.7.24
- nreC_4 (CFP59_01560, AUA09470.1; 958 aa, - strand): Oxygen regulatory protein NreC. predicted role: regulatory
- fadB2_1 (CFP59_01561, AUA09471.1; 572 aa, - strand): 3-hydroxybutyryl-CoA dehydrogenase. predicted role: biosynthetic, additional; EC 1.1.1.157
- CFP59_01562 (AUA09472.1; 494 aa, + strand): hypothetical protein
- CFP59_01563 (AUA09473.1; 106 aa, - strand): hypothetical protein

References: PMID 31447803, doi:10.3389/fmicb.2019.01739

This cluster makes efomycin K, efomycin L (MIBiG BGC0002291).

Compounds
- efomycin K: SMILES C[C@H]1/C=C/C=C/C(=O)O[C@H]([C@@H](C)[C@@H](O)[C@H](C)C(=O)/C=C/[C@H](C)[C@@H](C)O)[C@@H](C)/C=C/C=C/C(=O)O[C@@H]1[C@@H](C)[C@@H](O)[C@H](C)C(=O)/C=C/[C@H](C)[C@@H](C)O; database ids npatlas:NPA032890
- efomycin L: SMILES CC[C@@H](/C=C/C(=O)[C@@H](C)[C@H](O)[C@H](C)[C@H]1OC(=O)/C=C/C=C/[C@H](C)[C@@H]([C@@H](C)[C@@H](O)[C@H](C)C(=O)/C=C/[C@H](C)[C@@H](C)O)OC(=O)/C=C/C=C/[C@@H]1C)[C@@H](C)O; database ids npatlas:NPA032891